Reaction: L-alanine (MNXM1105732) [side 1] + L-isoleucine (MNXM728337) [side 2] = L-alanine (MNXM1105732) [side 2] + L-isoleucine (MNXM728337) [side 1]
Mass and charge balanced. Transport between compartments.
Compounds:
- L-alanine (MNXM1105732; chebi:57972), C3H7NO2, charge 0, SMILES C[C@H]([NH3+])C(=O)[O-]
- L-isoleucine (MNXM728337; chebi:58045), C6H13NO2, charge 0, SMILES CC[C@H](C)[C@H]([NH3+])C(=O)[O-]

The same reaction in each source database:
- BiGG: L-Alanine [cytosol] + L-Isoleucine [extracellular] = L-Isoleucine [cytosol] + L-Alanine [extracellular]
- VMH: L-alanine [extracellular] + L-isoleucine [cytosol] => L-alanine [cytosol] + L-isoleucine [extracellular]

Names: Amino Acid-Polyamine-Organocation (APC)
EC numbers: 2.A.3.8.1
Source identifiers: BiGG r1571, VMH r1571
MetaNetX MNXR105528
